Organism: Homo sapiens

Ligands in cell-cell communication lists:
- Ethanol: listed by MetaLinksDB; metabolite inhibition; score 913
- gamma-Aminobutyric acid: listed by MetaLinksDB; metabolite activation; score 961

Receptor: GABRE
Protein name: Gamma-aminobutyric acid receptor subunit epsilon